Left side:
- L-lysine [L-lysinium(1+)] (outside): CHEBI:32551; formula C6H15N2O2, charge 1; SMILES [NH3+]CCCC[C@H]([NH3+])C(=O)[O-]
- chloride (outside): CHEBI:17996; formula Cl, charge -1; SMILES [Cl-]
- 2 x Na(+) [sodium(1+)] (outside): CHEBI:29101; formula Na, charge 1; SMILES [Na+]
Right side:
- L-lysine [L-lysinium(1+)] (inside): CHEBI:32551; formula C6H15N2O2, charge 1; SMILES [NH3+]CCCC[C@H]([NH3+])C(=O)[O-]
- chloride (inside): CHEBI:17996; formula Cl, charge -1; SMILES [Cl-]
- 2 x Na(+) [sodium(1+)] (inside): CHEBI:29101; formula Na, charge 1; SMILES [Na+]
Reaction SMILES (left to right): [NH3+]CCCC[C@H]([NH3+])C(=O)[O-].[Cl-].[Na+].[Na+]>>[NH3+]CCCC[C@H]([NH3+])C(=O)[O-].[Cl-].[Na+].[Na+]
Status: approved, transport across a membrane, chemically balanced.

Enzymes curated in Swiss-Prot (2 proteins, 2 organisms):
- Homo sapiens (Human): SLC6A14, Sodium- and chloride-dependent neutral and basic amino acid transporter B(0+) (Q9UN76; experimental; PMID:10446133, PMID:18599538)
- Mus musculus (Mouse): Slc6a14, Sodium- and chloride-dependent neutral and basic amino acid transporter B(0+) (Q9JMA9; by similarity)

Literature: PMID:11306651, PMID:10446133, PMID:11846403

These participants make up RHEA:71347: L-lysine(out) + chloride(out) + 2 Na(+)(out) = L-lysine(in) + chloride(in) + 2 Na(+)(in)
